A drug group

Class
  Neuropsychiatric agent
  DG01498  NMDA receptor antagonist
  Metabolizing enzyme substrate
  DG01644  CYP2D6 substrate

Name of this drug group: Dextromethorphan
KEGG drug group DG01078

Members
  D03742  Dextromethorphan (USP)
  D00848  Dextromethorphan hydrobromide (USP); Dextromethorphan hydrobromide hydrate (JP19)  <JP>
  D03744  Dextromethorphan polistirex (USAN)

Comment
  ATC code: R05DA09
